(25R)-26-oxocholest-4-en-3-one,reduced-[2Fe-2S]-ferredoxin:oxygen oxidoreductase [(25R)-3-oxocholest-4-en-26-oate forming]
KEGG reaction R11360

Equation:
(25R)-26-Oxocholest-4-en-3-one + 2 Reduced [2Fe-2S] ferredoxin + Oxygen <=> (25R)-3-Oxocholest-4-en-26-oate + 2 Oxidized [2Fe-2S] ferredoxin + H2O

Compounds:
  H2O (C00001, H2O)
  Oxygen (C00007, O2)
  (25R)-3-Oxocholest-4-en-26-oate (C20839, C27H42O3)
  (25R)-26-Oxocholest-4-en-3-one (C21305, C27H42O2)
  Reduced [2Fe-2S] ferredoxin (C22150)
  Oxidized [2Fe-2S] ferredoxin (C22151)

Substrate-product pairs:
  (25R)-3-Oxocholest-4-en-26-oate / (25R)-26-Oxocholest-4-en-3-one (RC00242)

Enzymes:
  cholest-4-en-3-one 26-monooxygenase [(25R)-3-oxocholest-4-en-26-oate forming] (EC 1.14.15.28)

Orthologs:
  cholest-4-en-3-one 26-monooxygenase (CYP142, K16046)

Comment:
  the last step of three-step reaction (see R11361, R11358+R11359+R11360)

Cross-references:
  RHEA: 43923
